SORT1 (sortilin 1)
Signalling relations curated in SPIKE. Organism: Homo sapiens.

Interacts with: CDK2 (Y2H) [PMID 17145710, 17353931]; GGA2 (Y2H) [PMID 11331584]; GGA1 (Y2H) [PMID 11390366]